# MetJ regulon

Organism: Shewanella oneidensis MR-1
Source: RegPrecise 3
Regulator type: Transcription factor
Regulation mode: repressor
Size: 14 genes in 12 operons
Method: comparative genomics reconstruction; positions are relative to the first gene's start codon

Regulated operons:
Operon metF
  Sites: GGACATAT-(0)-AGACGTCC at -100 (score 6.4); AGACGTCC-(0)-AAACGTCC at -92 (score 6.8)
  metF (SO4054): 5,10-methylenetetrahydrofolate reductase (EC 1.5.1.20)
Operon COG3126-metA
  Site: AGACATCC-(0)-AGAAGTCT at -97 (score 6.7)
  COG3126 (SO1675): Lipoprotein-related protein
  metA (SO1676): Homoserine O-succinyltransferase (EC 2.3.1.46)
Operon metB-metL
  Sites: AGACGTCT-(0)-AAACGTCT at -93 (score 7.3); AGACGTCC-(0)-AGACATCT at -38 (score 7.2)
  metB (SO4056): Cystathionine gamma-synthase (EC 2.5.1.48)
  metL (SO4055): Aspartokinase (EC 2.7.2.4) / Homoserine dehydrogenase (EC 1.1.1.3)
Operon metH
  Sites: GGACGTCT-(0)-ATACGTAT at -119 (score 6.3); ATACGTAT-(0)-AAATGTCC at -111 (score 5.7)
  metH (SO1030): 5-methyltetrahydrofolate--homocysteine methyltransferase (EC 2.1.1.13)
Operon metE
  Sites: AAACTTCT-(0)-AGACGTCC at -126 (score 6.6); AGACGTCC-(0)-AGACGCCC at -118 (score 6.5)
  metE (SO0818): 5-methyltetrahydropteroyltriglutamate--homocysteine methyltransferase (EC 2.1.1.14)
Operon metK
  Site: AGCCGTCT-(0)-AGATGTAG at -59 (score 5.8)
  metK (SO0929): S-adenosylmethionine synthetase (EC 2.5.1.6)
Operon metY
  Sites: AGCCATCA-(0)-AAACTTAT at -215 (score 5.2); AGACTTCC-(0)-AGATGGCC at -132 (score 5.7)
  metY (SO1095): O-acetylhomoserine sulfhydrylase (EC 2.5.1.49) / O-succinylhomoserine sulfhydrylase (EC 2.5.1.48)
Operon metR
  Sites: GGGCGTCT-(0)-GGACGTCT at -97 (score 6.3); GGACGTCT-(0)-AGAAGTTT at -89 (score 6.4)
  metR (SO0817): Homocysteine-responsive transcriptional regulator of methionine metabolism, LysR family
Operon metJ
  Sites: AGATGTCT-(0)-GGACGTCT at -181 (score 7); GGACGTCT-(0)-AAATGTAC at -173 (score 6); AGGCGTTA-(0)-AGACGTTT at -134 (score 5.6); AGACGTTT-(0)-AGACGTCT at -126 (score 7.3); AGACGTCT-(0)-AAACATAA at -118 (score 6.1)
  metJ (SO4057): S-adenosylmethionine-responsive transcriptional repressor MetJ
Operon msrA
  Site: AGCCATCT-(0)-AGACTTCT at -29 (score 6.5)
  msrA (SO2337): Peptide methionine sulfoxide reductase MsrA (EC 1.8.4.11)
Operon metT
  Sites: AAACATCC-(0)-AGACGTCT at -152 (score 6.8); AGACGTCT-(0)-AGATTGAC at -144 (score 5.6)
  metT (SO1087): Methionine transporter MetT, NhaC antiporter family
Operon btuB
  Site: ATCCGTAT-(0)-AGACGTCT at -431 (score 6.2)
  btuB (SO0815): TonB-dependent outer membrane transporter for vitamin B12

Biological process: Methionine biosynthesis; Methionine metabolism
Effector: S-adenosylmethionine
Regulator family: MetJ
Regulator locus tag: SO4057
Regulog: MetJ - Shewanellaceae
